Organism: Homo sapiens
Source: HGNC, mainclass

Members (8):
RFX1, RFX2, RFX3, RFX4, RFX5, RFX6, RFX7, RFX8

Category: Regulatory factor X family